REEP2 (Homo sapiens): relations recorded in PhosphoSitePlus

REEP2 has its phosphorylation controlled by PRKAA2 [PMID 20686112, 21983960, 23749302, 27184836, 27251275, 30631047].